dihydrosanguinarine,[reduced NADPH---hemoprotein reductase]:oxygen oxidoreductase (10-hydroxylating)
KEGG reaction R04702

Equation:
Dihydrosanguinarine + [Reduced NADPH---hemoprotein reductase] + Oxygen <=> 10-Hydroxydihydrosanguinarine + [Oxidized NADPH---hemoprotein reductase] + H2O

Compounds:
  H2O (C00001, H2O)
  Oxygen (C00007, O2)
  [Reduced NADPH---hemoprotein reductase] (C03024)
  [Oxidized NADPH---hemoprotein reductase] (C03161)
  Dihydrosanguinarine (C05191, C20H15NO4)
  10-Hydroxydihydrosanguinarine (C05247, C20H15NO5)

Substrate-product pairs:
  Dihydrosanguinarine / 10-Hydroxydihydrosanguinarine (RC00046)

Pathways:
  Isoquinoline alkaloid biosynthesis (map00950)
  Metabolic pathways (map01100)
  Biosynthesis of secondary metabolites (map01110)

Enzymes:
  dihydrosanguinarine 10-monooxygenase (EC 1.14.14.100)

Cross-references:
  RHEA: 10531
